Relations of Homo sapiens MIR3135A in Comparative Toxicogenomics Database, through Pathway Commons

MIR3135A is affected by Radon [PMID 23294299]; chromium(6+) [PMID 35101437]; hydrogen peroxide [PMID 26339600]; paraquat [PMID 25314302]; sodium arsenite [PMID 28972549].